A glycan

Properties
  Mass: 586.5
  Composition: (Gal)1 (GalNAc)2

The glycan described above: (Gal)1 (GalNAc)2
KEGG glycan G08767

Cross-references
  CCSD
  GlyTouCan: G90634OE
  JCGGDB: JCGG-STR014240
